# RpoN regulon

Organism: Escherichia coli K-12 MG1655
Source: RegulonDB 14.5
Regulator type: transcription factor
Targets: 6 genes (0 activated, 6 repressed, 0 both)
Site symmetry: inverted-repeat

Regulated transcription units and genes:
- mutM: mutM, DNA-formamidopyrimidine glycosylase
    repressor; strong evidence (high-throughput genomic selex-chip evidence; binding of purified proteins; gene expression analysis). PMID 34787538
- nth: nth, endonuclease III
    repressor; strong evidence (high-throughput genomic selex-chip evidence; binding of purified proteins; gene expression analysis). PMID 34787538
- yobF: yobF, DUF2527 domain-containing protein YobF
    repressor; strong evidence (high-throughput genomic selex-chip evidence; binding of purified proteins; gene expression analysis). PMID 34787538
- cspC: cspC, transcription antiterminator and regulator of mRNA stability CspC
    repressor; weak evidence (high-throughput genomic selex-chip evidence; gene expression analysis). PMID 34787538
- yfcZ: yfcZ, DUF406 domain-containing protein YfcZ
    repressor; strong evidence (high-throughput genomic selex-chip evidence; binding of purified proteins; gene expression analysis). PMID 34787538
- fadL: fadL, long-chain fatty acid outer membrane channel / bacteriophage T2 receptor
    repressor; strong evidence (high-throughput genomic selex-chip evidence; binding of purified proteins; gene expression analysis). PMID 34787538

Encoded by: rpoN
Also called: NtrA; GlnF; RpoN; sigma N factor; sigma 54 factor; sigma N; σ54; RNA polymerase, sigma 54 (sigma N) factor
Active forms: RpoN
